MNXR116515: 5-hydroxytryptophol sulfotransferase

Reaction: adenosine 3',5'-bisphosphate (MNXM1103458) + 5-hydroxytryptophol sulfate (MNXM14888) + H(+) (MNXM1) = 3'-phosphoadenylyl sulfate (MNXM1104555) + 5-Hydroxytryptophol (MNXM8173)
Mass and charge balanced.
Compounds:
- adenosine 3',5'-bisphosphate (MNXM1103458; chebi:58343), C10H11N5O10P2, charge -4, SMILES NC1=NC=NC2=C1N=CN2[C@@H]1O[C@H](COP(=O)([O-])[O-])[C@@H](OP(=O)([O-])[O-])[C@H]1O
- 5-hydroxytryptophol sulfate (MNXM14888; metacycM:CPD-11674), C10H10NO5S, charge -1, SMILES O=S(=O)([O-])OC1=CC=C2NC=C(CCO)C2=C1
- H(+) (MNXM1; mnx:PROTON), H, charge 1, SMILES [H+]
- 3'-phosphoadenylyl sulfate (MNXM1104555; chebi:58339), C10H11N5O13P2S, charge -4, SMILES NC1=NC=NC2=C1N=CN2[C@@H]1O[C@H](COP(=O)([O-])OS(=O)(=O)[O-])[C@@H](OP(=O)([O-])[O-])[C@H]1O
- 5-Hydroxytryptophol (MNXM8173; chebi:89825), C10H11NO2, charge 0, SMILES OCCC1=CNC2=CC=C(O)C=C12
EC numbers: 2.8.2.1 (aryl sulfotransferase)

The same reaction in each source database:
- MetaCyc RXN-10782: 5-hydroxytryptophol + 3'-phosphoadenylyl-sulfate => adenosine 3',5'-bisphosphate + H+ + 5-hydroxytryptophol sulfate
- ModelSEED rxn21118 (5-hydroxytryptophol sulfotransferase; RXN-10782.c): 3-phosphoadenylylsulfate + 1H-indole-3-ethanol, 5-hydroxy- = Adenosine 3-5-bisphosphate + H+ + 5-hydroxytryptophol sulfate
